EC 2.7.11.24: mitogen-activated protein kinase (BRENDA) (part 16 of 24)

Source tissue:
- AS cell, inactive plus active p38 MAPK is predominantly expressed in cells of the fibrocartilaginous articular surface of joint elements; Gallus gallus [Lewthwaite 2006]
- CD4+ T cell; Mus musculus [Hedrick 2006]
- PMEK1 is expressed in vegetative organs and preferentially accumulated in female reproductive organs; Petunia x hybrida [Decroocq-Ferrant 1995]
- apex, upper stem; Populus trichocarpa [Nicole 2006]
- distribution of phosphorylated active MAPKs in airway tissues of healthy persons and of paients with mild or severe asthma, phosphorylated p38 is increased in epithelium of asthmatic samples, overview; Homo sapiens [Liu 2008b]
- expression profiles of the members of the banana MPK family during ethylene-induced ripening, overview; Musa acuminata [Asif 2014]
- head kidney; Salmo salar [Hansen 2007]
- in silico analysis of the MAP kinase gene FOIG_09199; Fusarium oxysporum f. sp. cubense [Ding 2015]
- no activity in liver; Homo sapiens [Lee 1995]
- not detected in microspore mother cells or mature pollen grains; Solanum lycopersicum [Chen 2018]
- significantly present in all organs except seeds; Arabidopsis thaliana [Mizoguchi 1994]
- the enzyme shows a broad tissue expression pattern; Caenorhabditis elegans [Andrusiak 2016]
- 1HAEo cell (SV40 immortalized airway epithelial cell); Homo sapiens [Ratner 2001]
- 293 cell; Homo sapiens [Sigoillot 2005]
- 3T3-L1 cell; Mus musculus [Koeberle 2015]
- 5637 cell (urinary bladder cancer cells); Homo sapiens [Lee 2008b]
- A-549 cell; Homo sapiens [Chung 2009, Ma 2014]
- A-549 cell (human lung epithelial cell line); Homo sapiens [Binet 2008]
- adductor; Pinctada fucata [Zhang 2018]
- adrenal gland (highly expressed in); Homo sapiens [Wang 1997a]
- astrocyte; Rattus norvegicus, Mus musculus [Hamel 2008, Pocivavsek 2009]
- BHK-21 cell; Mesocricetus auratus [Sigoillot 2005]
- blastocyst; Pinctada fucata [Zhang 2018]
- blood; Homo sapiens [Cogan 2008, Laufer 2008, Montalban 2010]
- blood (whole blood assay); Homo sapiens [Lumeras 2009]
- bone marrow; Homo sapiens [da Costa 2010]
- bone marrow stromal cell; Homo sapiens [da Costa 2010]
- brain; Cyprinus carpio, Mus musculus, Homo sapiens, Rattus norvegicus [Hashimoto 1997, Martin 1996, Werry 2005, Buckley 2004, Samuvel 2005, Pocivavsek 2009]
- brain (p38 MAPK is expressed predominantly in nestin-positive cells in the cerebral cortex in embryonic day 10 brain, the expression of the protein decreases gradually during development); Mus musculus [Sato 2008]
- brain cortex; Mus musculus, Rattus norvegicus [Pocivavsek 2009, Lizarraga-Mollinedo 2010]
- breast; Homo sapiens [Sigoillot 2005]
- breast cancer cell; Homo sapiens [Sigoillot 2005]
- bronchus (primary epithelial cells); Homo sapiens [Pelaia 2003]
- C2C12 cell; Mus musculus [Matsuura 2005]
- C6 glioma cell; Rattus norvegicus [Onali 2010]
- cardiac myocyte; Gallus gallus [Kong 2005]
- carotid artery; Rattus norvegicus [Fahrenholz 2009]
- carpel; Solanum lycopersicum [Chen 2018]
- carpel (MPK2); Pisum sativum [Ortiz-Masia 2008]
- CCRF-CEM cell (cell line of a human with lymphoblastic leukemia); Homo sapiens [Miller 2005]
- cell culture; Mus musculus, Homo sapiens [Martin 1996, Ratner 2001]
- cell culture (ERK is associated with gamma-tubulin on microtubules in proliferating cells); Arabidopsis thaliana [Kohoutova 2015]
- cell culture (MPK6 is associated with gamma-tubulin on microtubules in proliferating cells); Arabidopsis thaliana [Kohoutova 2015]
- cell culture (expressed at low levels in G1 phase but at higher levels in S and G2 phases of the cell cycle); Medicago sativa [Jonak 1995]
- cell culture (hepatoma cell line); Homo sapiens [Charest 1993]
- cell culture (inflammatory cell lineages); Homo sapiens [Hale 1999]
- cell culture (insulin-treated rat 1 HIRc B cells); Rattus norvegicus [Boulton 1991a]
- cell culture (neoplasmic l(2)mbn cell line); Drosophila melanogaster [Han 1998b]
- cell culture (primary cell culture established from metacestode vesicle); Echinococcus multilocularis [Gelmedin 2008]
- cell culture (primary cultures prepared from embryonic mouse brains, i.e. cerebral hemisphere and thalamus); Mus musculus [Sato 2008]
- cerebral cortex; Rattus norvegicus [Hamel 2008, Chang 2010]
- chondrocyte; Gallus gallus [Shimo 2005]
- commercial preparation (activated ERK2); Mus musculus, Homo sapiens [Bardwell 2015]
- commercial preparation (activated JNK1alpha1); Homo sapiens [Bardwell 2015]
- commercial preparation (activated JNK2alpha2); Homo sapiens [Bardwell 2015]
- commercial preparation (nonactivated p38 MAP kinase); Homo sapiens [Patel 2008]
- dendritic cell (splenic); Mus musculus [Kawasaki 2008]
- digestive gland lowest expression; Pinctada fucata [Zhang 2018]
- DU-145 cell; Homo sapiens [Daouti 2009, Chung 2009, Ma 2014]
- egg; Xenopus laevis [Zhao 2006]
- embryo; Xenopus laevis, Gallus gallus [Sater 2003, Shimo 2005, Lewthwaite 2006]
- embryo (p38 MAPK is expressed predominantly in nestin-positive cells in the cerebral cortex in embryonic day 10 brain); Mus musculus [Sato 2008]
- embryo (p38-delta is expressed predominantly in the developing gut and the septum transversum in the mouse embryo at 9.5 days, its expression begins to be expanded to many specific tissues in the 12.5-day embryo. At 15.5 days, p38-delta is expressed virtually in most developing epithelia in embryos); Rattus norvegicus [Hu 1999]
- embryo (ventricular cells); Gallus gallus [Kong 2005]
- embryonic kidney cell line; Homo sapiens [Sigoillot 2005]
- embryonic stem cell; Mus musculus [Heinrichsdorff 2008]
- endosperm; Musa acuminata [Asif 2014]
- endothelial cell; Rattus norvegicus, Homo sapiens [Hu 1999, Pelaia 2003]
- endothelium (prostate endothelial cells); Rattus norvegicus [Lee 2005]
- epiphysis (chondrocytes in epiphyses and bordering vascular canals express lower levels of total (inactive plus active) and active p38 MAPK); Gallus gallus [Lewthwaite 2006]
- epithelial cell; Homo sapiens [Hofmann 2004]
- epithelial cell (from airway tissue); Homo sapiens [Liu 2008b]
- epithelial cell (primary); Homo sapiens [Pelaia 2003]
- erythroid cell (p38 isozymes alpha-delta expression patterns during erythroid differentiation of primary erythroid progenitors, isozymes alpha and gamma are expressed in early hematopoietic progenitors as well as in late differentiating erythroblasts, isozyme delta is only expressed and active during the terminal phase of erythroid differentiation, while isozyme beta is minimally expresses in early CD34+ hematopoietic progenitors); Homo sapiens [Uddin 2004]
- fibroblast; Mus musculus [Brancho 2003, Koeberle 2015]
- fibroblast (L929sA fibroblast); Mus musculus [Beck 2009]
- flower (female and male flower, female and male floral bud); Populus trichocarpa [Nicole 2006]
- foot; Pinctada fucata [Zhang 2018]
- fruit (MPK2); Pisum sativum [Ortiz-Masia 2008]
- fruit (for most of the ethylene-responsive MPKs, significantly high expression on day 6 of ripening is observed. A set of MPKs (MaMPK20-1 , MaMPK11-1, MaMPK9-4, and MaMPK7) is highly expressed in the later stages of softening when the fruit has just begun senescence); Musa acuminata [Asif 2014]
- ganglion (dorsal root ganglion); Rattus norvegicus [Stamboulian 2010]
- germ cell; Caenorhabditis elegans [Andrusiak 2016]
- gill; Salmo salar, Pinctada fucata [Hansen 2007, Zhang 2018]
- glia (mixed glial cultures); Mus musculus [Pocivavsek 2009]
- gonad; Pinctada fucata [Zhang 2018]
- gut epithelium; Rattus norvegicus [Hu 1999]
- HaCaT cell; Homo sapiens [Choi 2015]
- HaCaT cell (spontaneously immortalized keratinocyte cell line); Homo sapiens [Hofmann 2004]
- heart; Rattus norvegicus, Homo sapiens, Mus musculus, Sus scrofa, Oryctolagus cuniculus, Canis lupus familiaris, Salmo salar, Pinctada fucata [Yung 2000, Clerk 1998, Lee 1995, Stein 1997, Ravingerova 2003, Hansen 2007, Chen 2010, Zhang 2018]
- HEK-293 cell; Homo sapiens [Chang 2009]
- HEK-293 cell (a plasmid encoding Flag-JNK1 is transformed into HEK-293 cells expressing the melanocortin receptor type 4); Homo sapiens [Chai 2009]
- HeLa cell; Homo sapiens [Chang 2009, Kawai 2009, De 2009a, De 2010]
- hematopoietic stem cell; Mus musculus [Ershler 1993]
- hemocyte; Lymnaea stagnalis, Biomphalaria glabrata [Zelck 2007]
- Hep-G2 cell; Homo sapiens [Humphries 2009]
- hepatocyte; Mus musculus, Homo sapiens [Heinrichsdorff 2008, Ma 2014]
- hepatoma cell; Homo sapiens [Charest 1993]
- hippocampus; Homo sapiens, Rattus norvegicus, Mus musculus [Mohit 1995, Buckley 2004, Pocivavsek 2009]
- HS-SY-II cell; Homo sapiens [Sakurai 2016]
- HT-29 cell; Homo sapiens [Daouti 2009]
- hypha; Trichoderma virens, Fusarium oxysporum f. sp. cubense [Mukherjee 2003, Ding 2015]
- intestine; Caenorhabditis elegans [Andrusiak 2016]
- KB cell; Homo sapiens [Yanti 2009]
- keratinocyte; Homo sapiens [Hofmann 2004, Choi 2015]
- kidney; Rattus norvegicus, Homo sapiens, Mesocricetus auratus, Salmo salar [Hu 1999, Lee 1995, Sigoillot 2005, Hansen 2007]
- larva; Pinctada fucata [Zhang 2018]
- larva (metacestode larval stage, expression analysis of mpk2); Echinococcus multilocularis [Gelmedin 2008]
- larva (protein and its phosphorylated form present in the larval stages metacestode and protoscolex during in vitro cultivation and during an infection of the intermediate host); Echinococcus multilocularis [Spiliotis 2006]
- leaf; Solanum lycopersicum [Ding 2018]
- leaf (MPK2); Pisum sativum [Ortiz-Masia 2008]
- leaf (expression levels of the gene begin to rise 6 hpi and reach a peak at 24 hpi, which is about two and one-half times higher than in noninoculated plants); Cucumis sativus [Shoresh 2006]
- leaf (young leaf and mature leaf, female and male foliar bud); Populus trichocarpa [Nicole 2006]
- leukemia cell; Homo sapiens [Champelovier 2007]
- liver; Salmo salar, Mus musculus, Rattus norvegicus [Hansen 2007, Heinrichsdorff 2008, Hanajiri 2009]
- liver cancer cell (diethylnitrosamine-induced liver tumor); Rattus norvegicus [Hanajiri 2009]
- LOX cell; Homo sapiens [Daouti 2009]
- lymphoid cell; Homo sapiens [Miller 2005]
- macrophage; Homo sapiens, Mus musculus, Salmo salar [Hale 1999, Otsuka 2005, Hansen 2007, Lee 2008a]
- macrophage (p38 MAPK); Mammalia [Edmunds 2004]
- mantle highest expression; Pinctada fucata [Zhang 2018]
- McA-RH7777 cell; Rattus norvegicus [Hanajiri 2009]
- MCF-10A cell; Homo sapiens [Sigoillot 2005]
- MCF-7 cell; Homo sapiens [Sigoillot 2005, Daouti 2009]
- MDA-MB-231 cell; Homo sapiens [Naidu 2016]
- MEF cell; Mus musculus [Yao 2009]
- mesothelioma cell; Homo sapiens [Sigoillot 2005]
- metacestode; Echinococcus multilocularis [Gelmedin 2008]
- MG-63 cell; Homo sapiens [Qin 2018]
- MiaPaCa-2 cell; Homo sapiens [Chung 2009]
- microglia; Mus musculus [Pocivavsek 2009]
- microspore (uninuclear microspores); Solanum lycopersicum [Chen 2018]
- monocyte; Homo sapiens [Montalban 2008, Hope 2009]
- monocyte (low activity); Homo sapiens [Hale 1999]
- monocyte-derived dendritic cell; Homo sapiens [Faugaret 2009]
- MSTO-211H cell (mesothelioma cell line); Homo sapiens [Sigoillot 2005]
- mycelium; Fusarium graminearum, Trichoderma virens [Jenczmionka 2005, Mukherjee 2003]
- myoblast; Mus musculus [Matsuura 2005]
- myocardium (the MAPK family enzymes have regulatory function in the myocardium); Mus musculus, Homo sapiens, Rattus norvegicus, Sus scrofa, Oryctolagus cuniculus, Canis lupus familiaris [Ravingerova 2003]
- neocortex; Homo sapiens [Mohit 1995]
- nerve (nerve ring); Caenorhabditis elegans [Wolf 2007]
- nervous system; Homo sapiens [Mohit 1995]
- neural stem cell; Mus musculus [Sato 2008]

References:
[Boulton 1991a] Boulton, T.G.; Gregory, J.S.; Cobb, M.H. Purification and properties of extracellular signal-regulated kinase 1, an insulin-stimulated microtubule-associated protein 2 kinase (1991), Biochemistry, 30, 278-286.
[Ershler 1993] Ershler, M.; Nagorskaya, T.V.; Visser, J.W.; Belyavsky, A.V. Novel CDC2-related protein kinases produced in murine hematopoietic stem cells (1993), Gene, 124, 305-306.
[Hu 1999] Hu, M.C.; Wang, Y.P.; Mikhail, A.; Qiu, W.R.; Tan, T.H. Murine p38-delta mitogen-activated protein kinase, a developmentally regulated protein kinase that is activated by stress and proinflammatory cytokines (1999), J. Biol. Chem., 274, 7095-7102.
[Hale 1999] Hale, K.K.; Trollinger, D.; Rihanek, M.; Manthey, C.L. Differential expression and activation of p38 mitogen-activated protein kinase alpha, beta, gamma, and delta in inflammatory cell lineages (1999), J. Immunol., 162, 4246-4252.
[Wang 1997a] Wang, X.S.; Diener, K.; Manthey, C.L.; Wang, S.; Rosenzweig, B.; Bray, J.; Delaney, J.; Cole, C.N.; Chan-Hui, P.Y.; Mantlo, N.; Lichenstein, H.S.; Zukowski, M.; Yao, Z. Molecular cloning and characterization of a novel p38 mitogen-activated protein kinase (1997), J. Biol. Chem., 272, 23668-23674.
[Hashimoto 1997] Hashimoto, H.; Matsuo, Y.; Yokoyama, Y.; Toyohara, H.; Sakaguchi, M. Structure and expression of carp mitogen-activated protein kinases homologous to mammalian JNK/SAPK (1997), J. Biochem., 122, 381-386.
[Han 1998b] Han, S.J.; Choi, K.Y.; Brey, P.T.; Lee, W.J. Molecular cloning and characterization of a Drosophila p38 mitogen-activated protein kinase (1998), J. Biol. Chem., 273, 369-374.
[Yung 2000] Yung, Y.; Yao, Z.; Hanoch, T.; Seger, R. ERK1b, a 46-kDa ERK isoform that is differentially regulated by MEK (2000), J. Biol. Chem., 275, 15799-15808.
[Charest 1993] Charest, D.L.; Mordret, G.; Harder, K.W.; Jirik, F.; Pelech, S.L. Molecular cloning, expression, and characterization of the human mitogen-activated protein kinase p44erk1 (1993), Mol. Cell. Biol., 13, 4679-4690.
[Clerk 1998] Clerk, A.; Fuller, S.J.; Michael, A.; Sugden, P.H. Stimulation of "stress-regulated" mitogen-activated protein kinases (stress-activated protein kinases/c-Jun N-terminal kinases and p38-mitogen-activated protein kinases) in perfused rat hearts by oxidative and other stresses (1998), J. Biol. Chem., 273, 7228-7234.
[Mohit 1995] Mohit, A.A.; Martin, J.H.; Miller, C.A. P493F12 kinase: a novel MAP kinase expressed in a subset of neurons in the human nervous system (1995), Neuron, 14, 67-78.
[Lee 1995] Lee, J.D.; Ulevitch, R.J.; Han, J. Primary structure of BMK1: a new mammalian map kinase (1995), Biochem. Biophys. Res. Commun., 213, 715-724.
[Stein 1997] Stein, B.; Yang, M.X.; Young, D.B.; Janknecht, R.; Hunter, T.; Murray, B.W.; Barbosa, M.S. P38-2, a novel mitogen-activated protein kinase with distinct properties (1997), J. Biol. Chem., 272, 19509-19517.
[Mizoguchi 1994] Mizoguchi, T.; Gotoh, Y.; Nishida, E.; Yamaguchi-Shinozaki, K.; Hayashida, N.; Iwasaki, T.; Kamada, H.; Shinozaki, K. Characterization of two cDNAs that encode MAP kinase homologues in Arabidopsis thaliana and analysis of the possible role of auxin in activating such kinase activities in cultured cells (1994), Plant J., 5, 111-122.
[Jonak 1995] Jonak, C.; Kiegerl, S.; Lloyd, C.; Chan, J.; Hirt, H. MMK2, a novel alfalfa MAP kinase, specifically complements the yeast MPK1 function (1995), Mol. Gen. Genet., 248, 686-694.
[Decroocq-Ferrant 1995] Decroocq-Ferrant, V.; Decroocq, S.; Van Went, J.; Schmidt, E.; Kreis, M. A homologue of the MAP/ERK family of protein kinase genes is expressed in vegetative and in female reproductive organs of Petunia hybrida (1995), Plant Mol. Biol., 27, 339-350.
[Martin 1996] Martin, J.H.; Mohit, A.A.; Miller, C.A. Developmental expression in the mouse nervous system of the p493F12 SAP kinase (1996), Brain Res. Mol. Brain Res., 35, 47-57.
[Ratner 2001] Ratner, A.J.; Bryan, R.; Weber, A.; Nguyen, S.; Barnes, D.; Pitt, A.; Gelber, S.; Cheung, A.; Prince, A. Cystic fibrosis pathogens activate Ca2+-dependent mitogen-activated protein kinases signaling pathways in airway epithelial cells (2001), J. Biol. Chem., 276, 19267-19275.
[Werry 2005] Werry, T.D.; Gregory, K.J.; Sexton, P.M.; Christopoulos, A. Characterization of serotonin 5-HT2C receptor signaling to extracellular signal-regulated kinases 1 and 2 (2005), J. Neurochem., 93, 1603-1615.
[Hofmann 2004] Hofmann, M.; Zaper, J.; Bernd, A.; Bereiter-Hahn, J.; Kaufmann, R.; Kippenberger, S. Mechanical pressure-induced phosphorylation of p38 mitogen-activated protein kinase in epithelial cells via Src and protein kinase C (2004), Biochem. Biophys. Res. Commun., 316, 673-679.
[Matsuura 2005] Matsuura, I.; Wang, G.; He, D.; Liu, F. Identification and characterization of ERK MAP kinase phosphorylation sites in Smad3 (2005), Biochemistry, 44, 12546-12553.
[Otsuka 2005] Otsuka, M.; Goto, K.; Tsuchiya, S.; Aramaki, Y. Phosphatidylserine-specific receptor contributes to TGF-beta production in macrophages through a MAP kinase, ERK (2005), Biol. Pharm. Bull., 28, 1707-1710.
[Jenczmionka 2005] Jenczmionka, N.J.; Schafer, W. The Gpmk1 MAP kinase of Fusarium graminearum regulates the induction of specific secreted enzymes (2005), Curr. Genet., 47, 29-36.
[Pelaia 2003] Pelaia, G.; Cuda, G.; Vatrella, A.; Fratto, D.; Tagliaferri, P.; Maselli, R.; Costanzo, F.S.; Marsico, S.A. Mitogen-activated protein kinases: new molecular targets for pharmacological treatment of inflammatory lung diseases (2003), Curr. Med. Chem., 2, 131-141.
[Sater 2003] Sater, A.K.; El-Hodiri, H.M.; Goswami, M.; Alexander, T.B.; Al-Sheikh, O.; Etkin, L.D.; Akif Uzman, J. Evidence for antagonism of BMP-4 signals by MAP kinase during Xenopus axis determination and neural specification (2003), Differentiation, 71, 434-444.
[Mukherjee 2003] Mukherjee, P.K.; Latha, J.; Hadar, R.; Horwitz, B.A. TmkA, a mitogen-activated protein kinase of Trichoderma virens, is involved in biocontrol properties and repression of conidiation in the dark (2003), Eukaryot. Cell, 2, 446-455.
[Lee 2005] Lee, J.Y.; Yu, B.P.; Chung, H.Y. Activation mechanisms of endothelial NF-kappaB, IKK, and MAP kinase by tert-butyl hydroperoxide (2005), Free Radic. Res., 39, 399-409.
[Brancho 2003] Brancho, D.; Tanaka, N.; Jaeschke, A.; Ventura, J.J.; Kelkar, N.; Tanaka, Y.; Kyuuma, M.; Takeshita, T.; Flavell, R.A.; Davis, R.J. Mechanism of p38 MAP kinase activation in vivo (2003), Genes Dev., 17, 1969-1978.
[Buckley 2004] Buckley, C.T.; Sekiya, F.; Kim, Y.J.; Rhee, S.G.; Caldwell, K.K. Identification of phospholipase C-gamma1 as a mitogen-activated protein kinase substrate (2004), J. Biol. Chem., 279, 41807-41814.
[Sigoillot 2005] Sigoillot, F.D.; Kotsis, D.H.; Serre, V.; Sigoillot, S.M.; Evans, D.R.; Guy, H.I. Nuclear localization and mitogen-activated protein kinase phosphorylation of the multifunctional protein CAD (2005), J. Biol. Chem., 280, 25611-25620.
[Shimo 2005] Shimo, T.; Koyama, E.; Sugito, H.; Wu, C.; Shimo, S.; Pacifici, M. Retinoid signaling regulates CTGF expression in hypertrophic chondrocytes with differential involvement of MAP kinases (2005), J. Bone Miner. Res., 20, 867-877.
[Edmunds 2004] Edmunds, J.W.; Mahadevan, L.C. MAP kinases as structural adaptors and enzymatic activators in transcription complexes (2004), J. Cell Sci., 117, 3715-3723.
[Samuvel 2005] Samuvel, D.J.; Jayanthi, L.D.; Bhat, N.R.; Ramamoorthy, S. A role for p38 mitogen-activated protein kinase in the regulation of the serotonin transporter: evidence for distinct cellular mechanisms involved in transporter surface expression (2005), J. Neurosci., 25, 29-41.
[Ravingerova 2003] Ravingerova, T.; Barancik, M.; Strniskova, M. Mitogen-activated protein kinases: a new therapeutic target in cardiac pathology (2003), Mol. Cell. Biochem., 247, 127-138.
[Kong 2005] Kong, J.Y.; Klassen, S.S.; Rabkin, S.W. Ceramide activates a mitochondrial p38 mitogen-activated protein kinase: a potential mechanism for loss of mitochondrial transmembrane potential and apoptosis (2005), Mol. Cell. Biochem., 278, 39-51.
[Miller 2005] Miller, A.L.; Webb, M.S.; Copik, A.J.; Wang, Y.; Johnson, B.H.; Kumar, R.; Thompson, E.B. p38 Mitogen-activated protein kinase (MAPK) is a key mediator in glucocorticoid-induced apoptosis of lymphoid cells: correlation between p38 MAPK activation and site-specific phosphorylation of the human glucocorticoid receptor at serine 211 (2005), Mol. Endocrinol., 19, 1569-1583.
[Uddin 2004] Uddin, S.; Ah-Kang, J.; Ulaszek, J.; Mahmud, D.; Wickrema, A. Differentiation stage-specific activation of p38 mitogen-activated protein kinase isoforms in primary human erythroid cells (2004), Proc. Natl. Acad. Sci. USA, 101, 147-152.
[Nicole 2006] Nicole, M.C.; Hamel, L.P.; Morency, M.J.; Beaudoin, N.; Ellis, B.E.; Seguin, A. MAP-ping genomic organization and organ-specific expression profiles of poplar MAP kinases and MAP kinase kinases (2006), BMC Genet., 7, 223.
[Zhao 2006] Zhao, Y.; Chen, R.H. Mps1 phosphorylation by MAP kinase is required for kinetochore localization of spindle-checkpoint proteins (2006), Curr. Biol., 16, 1764-1769.
[Zelck 2007] Zelck, U.E.; Gege, B.E.; Schmid, S. Specific inhibitors of mitogen-activated protein kinase and PI3-K pathways impair immune responses by hemocytes of trematode intermediate host snails (2007), Dev. Comp. Immunol., 31, 321-331.
[Champelovier 2007] Champelovier, P.; El Atifi, M.; Pautre, V.; Rostaing, B.; Berger, F.; Seigneurin, D. Specific inhibition of basal mitogen-activated protein kinases and phosphatidylinositol 3 kinase activities in leukemia cells: a possible therapeutic role for the kinase inhibitors (2007), Exp. Hematol., 36, 28-36.
[Hedrick 2006] Hedrick, M.N.; Olson, C.M.; Conze, D.B.; Bates, T.C.; Rincon, M.; Anguita, J. Control of Borrelia burgdorferi-specific CD4+-T-cell effector function by interleukin-12- and T-cell receptor-induced p38 mitogen-activated protein kinase activity (2006), Infect. Immun., 74, 5713-5717.
[Spiliotis 2006] Spiliotis, M.; Konrad, C.; Gelmedin, V.; Tappe, D.; Brueckner, S.; Moesch, H.U.; Brehm, K. Characterisation of EmMPK1, an ERK-like MAP kinase from Echinococcus multilocularis which is activated in response to human epidermal growth factor (2006), Int. J. Parasitol., 36, 1097-1112.
[Lewthwaite 2006] Lewthwaite, J.C.; Bastow, E.R.; Lamb, K.J.; Blenis, J.; Wheeler-Jones, C.P.; Pitsillides, A.A. A specific mechanomodulatory role for p38 MAPK in embryonic joint articular surface cell MEK-ERK pathway regulation (2006), J. Biol. Chem., 281, 11011-11018.
[Wolf 2007] Wolf, M.; Nunes, F.; Henkel, A.; Heinick, A.; Paul, R.J. The MAP kinase JNK-1 of Caenorhabditis elegans: Location, activation, and influences over temperature-dependent insulin-like signaling, stress responses, and fitness (2007), J. Cell. Physiol., 214, 721-729.
[Hansen 2007] Hansen, T.E.; Jorgensen, J.B. Cloning and characterisation of p38 MAP kinase from Atlantic salmon A kinase important for regulating salmon TNF-2 and IL-1beta expression (2007), Mol. Immunol., 44, 3137-3146.
[Shoresh 2006] Shoresh, M.; Gal-On, A.; Leibman, D.; Chet, I. Characterization of a mitogen-activated protein kinase gene from cucumber required for trichoderma-conferred plant resistance (2006), Plant Physiol., 142, 1169-1179.
[Kawasaki 2008] Kawasaki, T.; Choudhry, M.A.; Schwacha, M.G.; Fujimi, S.; Lederer, J.A.; Bland, K.I.; Chaudry, I.H. Trauma-hemorrhage inhibits splenic dendritic cell proinflammatory cytokine production via a mitogen-activated protein kinase process (2008), Am. J. Physiol. Cell Physiol., 294, C754-C764.
[Patel 2008] Patel, R.; Lebrun, L.A.; Wang, S.; Howett, L.J.; Thompson, P.A.; Appleman, J.R.; Li, B. ATLAS - a high-throughput affinity-based screening technology for soluble proteins: technology application using p38 MAP kinase (2008), Assay Drug Dev. Technol., 6, 55-68.
[Gelmedin 2008] Gelmedin, V.; Caballero-Gamiz, R.; Brehm, K. Characterization and inhibition of a p38-like mitogen-activated protein kinase (MAPK) from Echinococcus multilocularis: antiparasitic activities of p38 MAPK inhibitors (2008), Biochem. Pharmacol., 76, 1068-1081.
[Cogan 2008] Cogan, D.A.; Aungst, R.; Breinlinger, E.C.; Fadra, T.; Goldberg, D.R.; Hao, M.H.; Kroe, R.; Moss, N.; Pargellis, C.; Qian, K.C.; Swinamer, A.D. Structure-based design and subsequent optimization of 2-tolyl-(1,2,3-triazol-1-yl-4-carboxamide) inhibitors of p38 MAP kinase (2008), Bioorg. Med. Chem. Lett., 18, 3251-3255.
[Montalban 2008] Montalban, A.G.; Boman, E.; Chang, C.D.; Ceide, S.C.; Dahl, R.; Dalesandro, D.; Delaet, N.G.; Erb, E.; Gibbs, A.; Kahl, J.; Kessler, L.; Lundstroem, J.; Miller, S.; Nakanishi, H.; Roberts, E.; Saiah, E.; Sullivan, R.; Wang, Z.; Larson, C.J. Reverse alpha-ketoamide-based p38 MAP kinase inhibitors (2008), Bioorg. Med. Chem. Lett., 18, 5456-5459.
[Lee 2008a] Lee, P.Y.; Tsai, P.S.; Huang, Y.H.; Huang, C.J. Inhibition of toll-like receptor-4, nuclear factor-kappaB and mitogen-activated protein kinase by lignocaine may involve voltage-sensitive sodium channels (2008), Clin. Exp. Pharmacol. Physiol., 35, 1052-1058.
[Heinrichsdorff 2008] Heinrichsdorff, J.; Luedde, T.; Perdiguero, E.; Nebreda, A.R.; Pasparakis, M. p38alpha MAPK inhibits JNK activation and collaborates with IkappaB kinase 2 to prevent endotoxin-induced liver failure (2008), EMBO Rep., 9, 1048-1054.
[Lee 2008b] Lee, S.J.; Park, S.S.; Lee, U.S.; Kim, W.J.; Moon, S.K. Signaling pathway for TNF-alpha-induced MMP-9 expression: Mediation through p38 MAP kinase, and inhibition by anti-cancer molecule magnolol in human urinary bladder cancer 5637 cells (2008), Int. Immunopharmacol., 8, 1821-1826.
[Liu 2008b] Liu, W.; Liang, Q.; Balzar, S.; Wenzel, S.; Gorska, M.; Alam, R. Cell-specific activation profile of extracellular signal-regulated kinase 1/2, Jun N-terminal kinase, and p38 mitogen-activated protein kinases in asthmatic airways (2008), J. Allergy Clin. Immunol., 121, 893-902.e2.
[Binet 2008] Binet, F.; Girard, D. Novel human neutrophil agonistic properties of arsenic trioxide: involvement of p38 mitogen-activated protein kinase and/or c-jun NH2-terminal MAPK but not extracellular signal-regulated kinases-1/2 (2008), J. Leukoc. Biol., 84, 1613-1622.
[Laufer 2008] Laufer, S.A.; Hauser, D.R.; Domeyer, D.M.; Kinkel, K.; Liedtke, A.J. Design, synthesis, and biological evaluation of novel tri- and tetrasubstituted imidazoles as highly potent and specific ATP-mimetic inhibitors of p38 MAP kinase: focus on optimized interactions with the enzymes surface-exposed front region (2008), J. Med. Chem., 51, 4122-4149.
[Sato 2008] Sato, K.; Hamanoue, M.; Takamatsu, K. Inhibitors of p38 mitogen-activated protein kinase enhance proliferation of mouse neural stem cells (2008), J. Neurosci. Res., 86, 2179-2189.
[Ortiz-Masia 2008] Ortiz-Masia, D.; Perez-Amador, M.A.; Carbonell, P.; Aniento, F.; Carbonell, J.; Marcote, M.J. Characterization of PsMPK2, the first C1 subgroup MAP kinase from pea (Pisum sativum L.) (2008), Planta, 227, 1333-1342.
[Hamel 2008] Hamel, M.G.; Ajmo, J.M.; Leonardo, C.C.; Zuo, F.; Sandy, J.D.; Gottschall, P.E. Multimodal signaling by the ADAMTSs (a disintegrin and metalloproteinase with thrombospondin motifs) promotes neurite extension (2008), Exp. Neurol., 210, 428-440.
[Chang 2009] Chang, C.H.; Yu, F.Y.; Wang, L.T.; Lin, Y.S.; Liu, B.H. Activation of ERK and JNK signaling pathways by mycotoxin citrinin in human cells (2009), Toxicol. Appl. Pharmacol., 237, 281-287.
[Chen 2010] Chen, B.; Ma, Y.; Meng, R.; Xiong, Z.; Zhang, C.; Chen, G.; Zhang, A.; Dong, Y. MG132, a proteasome inhibitor, attenuates pressure-overload-induced cardiac hypertrophy in rats by modulation of mitogen-activated protein kinase signals (2010), Acta Biochim. Biophys. Sin. (Shanghai), 42, 253-258.
[Kawai 2009] Kawai, K.; Saito, A.; Sudo, T.; Osada, H. A p38 mitogen-activated protein kinase inhibitor screening method using growth recovery of Escherichia coli as an index (2009), Anal. Biochem., 388, 128-133.
[Pocivavsek 2009] Pocivavsek, A.; Rebeck, G.W. Inhibition of c-Jun N-terminal kinase increases apoE expression in vitro and in vivo (2009), Biochem. Biophys. Res. Commun., 387, 516-520.
[Beck 2009] Beck, I.M.; Berghe, W.V.; Gerlo, S.; Bougarne, N.; Vermeulen, L.; De Bosscher, K.; Haegeman, G. Glucocorticoids and mitogen- and stress-activated protein kinase 1 inhibitors: possible partners in the combat against inflammation (2009), Biochem. Pharmacol., 77, 1194-1205.
[Yanti 2009] Yanti, H.K.; Lee, M.; Kim, D.; Hwang, J.K. Inhibitory effect of panduratin A on c-Jun N-terminal kinase and activator protein-1 signaling involved in Porphyromonas gingivalis supernatant-stimulated matrix metalloproteinase-9 expression in human oral epidermoid cells (2009), Biol. Pharm. Bull., 32, 1770-1775.
[Humphries 2009] Humphries, P.S.; Lafontaine, J.A.; Agree, C.S.; Alexander, D.; Chen, P.; Do, Q.Q.; Li, L.Y.; Lunney, E.A.; Rajapakse, R.J.; Siegel, K.; Timofeevski, S.L.; Wang, T.; Wilhite, D.M. Synthesis and SAR of 4-substituted-2-aminopyrimidines as novel c-Jun N-terminal kinase (JNK) inhibitors (2009), Bioorg. Med. Chem. Lett., 19, 2099-2102.
[De 2009a] De, S.K.; Chen, L.H.; Stebbins, J.L.; Machleidt, T.; Riel-Mehan, M.; Dahl, R.; Chen, V.; Yuan, H.; Barile, E.; Emdadi, A.; Murphy, R.; Pellecchia, M. Discovery of 2-(5-nitrothiazol-2-ylthio)benzo[d]thiazoles as novel c-Jun N-terminal kinase inhibitors (2009), Bioorg. Med. Chem., 17, 2712-2717.
[De 2010] De, S.K.; Chen, V.; Stebbins, J.L.; Chen, L.H.; Cellitti, J.F.; Machleidt, T.; Barile, E.; Riel-Mehan, M.; Dahl, R.; Yang, L.; Emdadi, A.; Murphy, R.; Pellecchia, M. Synthesis and optimization of thiadiazole derivatives as a novel class of substrate competitive c-Jun N-terminal kinase inhibitors (2010), Bioorg. Med. Chem., 18, 590-596.
[Daouti 2009] Daouti, S.; Wang, H.; Li, W.H.; Higgins, B.; Kolinsky, K.; Packman, K.; Specian, A.; Kong, N.; Huby, N.; Wen, Y.; Xiang, Q.; Podlaski, F.J.; He, Y.; Fotouhi, N.; Heimbrook, D.; Niu, H. Characterization of a novel mitogen-activated protein kinase kinase 1/2 inhibitor with a unique mechanism of action for cancer therapy (2009), Cancer Res., 69, 1924-1932.
[Chung 2009] Chung, E.J.; Brown, A.P.; Asano, H.; Mandler, M.; Burgan, W.E.; Carter, D.; Camphausen, K.; Citrin, D. In vitro and in vivo radiosensitization with AZD6244 (ARRY-142886), an inhibitor of mitogen-activated protein kinase/extracellular signal-regulated kinase 1/2 kinase (2009), Clin. Cancer Res., 15, 3050-3057.
[Fahrenholz 2009] Fahrenholz, M.; Real, R.; Kueken, A.; Saxena, A.; Orzechowski, H.D. Single low-dose administration of pharmacological inhibitor of mitogen-activated ERK kinase to the adventitia of the injured rat carotid artery suppresses neointima formation and inhibits nuclear ERK signaling (2009), Eur. J. Pharmacol., 617, 90-96.
[Montalban 2010] Montalban, A.G.; Boman, E.; Chang, C.D.; Ceide, S.C.; Dahl, R.; Dalesandro, D.; Delaet, N.G.; Erb, E.; Ernst, J.; Gibbs, A.; Kahl, J.; Kessler, L.; Lundstroem, J.; Miller, S.; Nakanishi, H.; Roberts, E.; Saiah, E.; Sullivan, R.; Wang, Z.; Larson, C.J. KR-003048, a potent, orally active inhibitor of p38 mitogen-activated protein kinase (2010), Eur. J. Pharmacol., 632, 93-102.
[Chang 2010] Chang, Y.; Wang, S.J. Hypericin, the active component of St. Johns wort, inhibits glutamate release in the rat cerebrocortical synaptosomes via a mitogen-activated protein kinase-dependent pathway (2010), Eur. J. Pharmacol., 634, 53-61.
[Yao 2009] Yao, K.; Cho, Y.Y.; Bode, A.M.; Vummenthala, A.; Park, J.G.; Liu, K.; Pang, Y.P.; Dong, Z. A selective small-molecule inhibitor of c-Jun N-terminal kinase 1 (2009), FEBS Lett., 583, 2208-2212.
[Hanajiri 2009] Hanajiri, K.; Mitsui, H.; Maruyama, T.; Hashimoto, N.; Sata, M.; Omata, M. Echographic detection of diethylnitrosamine-induced liver tumors in rats and the effect of the intratumoral injection of an inhibitor of c-Jun N-terminal kinase (2009), J. Gastroenterol. Hepatol., 24, 866-871.
[Lumeras 2009] Lumeras, W.; Caturla, F.; Vidal, L.; Esteve, C.; Balague, C.; Orellana, A.; Dominguez, M.; Roca, R.; Huerta, J.M.; Godessart, N.; Vidal, B. Design, synthesis, and structure-activity relationships of aminopyridine N-oxides, a novel scaffold for the potent and selective inhibition of p38 mitogen activated protein kinase (2009), J. Med. Chem., 52, 5531-5545.
[Lizarraga-Mollinedo 2010] Lizarraga-Mollinedo, E.; Fernandez-Millan, E.; de Miguel-Santos, L.; Martinez-Honduvilla, C.J.; Alvarez, C.; Escriva, F. Early undernutrition increases glycogen content and reduces the activated forms of GSK3, AMPK, p38 MAPK, and JNK in the cerebral cortex of suckling rats (2010), J. Neurochem., 112, 123-133.
[Stamboulian 2010] Stamboulian, S.; Choi, J.S.; Ahn, H.S.; Chang, Y.W.; Tyrrell, L.; Black, J.A.; Waxman, S.G.; Dib-Hajj, S.D. ERK1/2 mitogen-activated protein kinase phosphorylates sodium channel Na(v)1.7 and alters its gating properties (2010), J. Neurosci., 30, 1637-1647.
[Hope 2009] Hope, H.R.; Anderson, G.D.; Burnette, B.L.; Compton, R.P.; Devraj, R.V.; Hirsch, J.L.; Keith, R.H.; Li, X.; Mbalaviele, G.; Messing, D.M.; Saabye, M.J.; Schindler, J.F.; Selness, S.R.; Stillwell, L.I.; Webb, E.G.; Zhang, J.; Monahan, J.B. Anti-inflammatory properties of a novel N-phenyl pyridinone inhibitor of p38 mitogen-activated protein kinase: preclinical-to-clinical translation (2009), J. Pharmacol. Exp. Ther., 331, 882-895.
[Onali 2010] Onali, P.; Dedoni, S.; Olianas, M.C. Direct agonist activity of tricyclic antidepressants at distinct opioid receptor subtypes (2010), J. Pharmacol. Exp. Ther., 332, 255-265.
[da Costa 2010] da Costa, S.V.; Roela, R.A.; Junqueira, M.S.; Arantes, C.; Brentani, M.M. The role of p38 mitogen-activated protein kinase in serum-induced leukemia inhibitory factor secretion by bone marrow stromal cells from pediatric myelodysplastic syndromes (2010), Leuk. Res., 34, 507-512.
[Chai 2009] Chai, B.; Li, J.Y.; Zhang, W.; Wang, H.; Mulholland, M.W. Melanocortin-4 receptor activation inhibits c-Jun N-terminal kinase activity and promotes insulin signaling (2009), Peptides, 30, 1098-1104.
[Faugaret 2009] Faugaret, D.; Dauba, A.; Baron, C.; Velge-Roussel, F.; Lebranchu, Y. Mycophenolic acid inhibits p38 mitogen-activated protein kinase in human monocyte-derived dendritic cells stimulated by lipopolysaccharide (2009), Transplant. Proc., 41, 698-699.
[Sakurai 2016] Sakurai, T.; Yoshiga, D.; Ariyoshi, W.; Okinaga, T.; Kiyomiya, H.; Furuta, J.; Yoshioka, I.; Tominaga, K.; Nishihara, T. Essential role of mitogen-activated protein kinases in IL-17A-induced MMP-3 expression in human synovial sarcoma cells (2016), BMC Res. Notes, 9, 68.
[Koeberle 2015] Koeberle, A.; Pergola, C.; Shindou, H.; Koeberle, S.C.; Shimizu, T.; Laufer, S.A.; Werz, O. Role of p38 mitogen-activated protein kinase in linking stearoyl-CoA desaturase-1 activity with endoplasmic reticulum homeostasis (2015), FASEB J., 29, 2439-2449.
[Asif 2014] Asif, M.; Lakhwani, D.; Pathak, S.; Bhambhani, S.; Bag, S.; Trivedi, P. Genome-wide identification and expression analysis of the mitogen-activated protein kinase gene family from banana suggest involvement of specific members in different stages of fruit ripening (2014), Funct. Integr. Genomics, 14, 161-175.
[Ma 2014] Ma, B.; Wells, A. The mitogen-activated protein (MAP) kinases p38 and extracellular signal-regulated kinase (ERK) are involved in hepatocyte-mediated phenotypic switching in prostate cancer cells (2014), J. Biol. Chem., 289, 11153-11161.
[Bardwell 2015] Bardwell, A.J.; Bardwell, L. Two hydrophobic residues can determine the specificity of mitogen-activated protein kinase docking interactions (2015), J. Biol. Chem., 290, 26661-26674.
[Andrusiak 2016] Andrusiak, M.G.; Jin, Y. Context specificity of stress-activated mitogen-activated protein (MAP) kinase signaling: the story as told by Caenorhabditis elegans (2016), J. Biol. Chem., 291, 7796-7804.
[Choi 2015] Choi, Y.H.; Yang, D.J.; Kulkarni, A.; Moh, S.H.; Kim, K.W. Mycosporine-like amino acids promote wound healing through focal adhesion kinase (FAK) and mitogen-activated protein kinases (MAP kinases) signaling pathway in keratinocytes (2015), Mar. Drugs, 13, 7055-7066.
[Kohoutova 2015] Kohoutova, L.; Kourova, H.; Nagy, S.K.; Volc, J.; Halada, P.; Meszaros, T.; Meskiene, I.; Boegre, L.; Binarova, P. The Arabidopsis mitogen-activated protein kinase 6 is associated with gamma-tubulin on microtubules, phosphorylates EB1c and maintains spindle orientation under nitrosative stress (2015), New Phytol., 207, 1061-1074.
[Ding 2015] Ding, Z.; Li, M.; Sun, F.; Xi, P.; Sun, L.; Zhang, L.; Jiang, Z. Mitogen-activated protein kinases are associated with the regulation of physiological traits and virulence in Fusarium oxysporum f. sp. cubense (2015), PLoS ONE, 10, e0122634.
[Zhang 2018] Zhang, H.; Ou, Z.; Xu, M.; Huang, X.; Liu, W.; Shi, Y.; He, M. Molecular cloning and characterization of a putative mitogen-activated protein kinase (Erk1/2) gene Involvement in mantle immunity of Pinctada fucata (2018), Fish Shellfish Immunol., 80, 63-70 .
[Naidu 2016] Naidu, S.; Sutherland, C.; Zhang, Y.; Risco, A.; de la Vega, L.; Caunt, C.; Hastie, C.; Lamont, D.; Torrente, L.; Chowdhry, S.; Benjamin, I.; Keyse, S.; Cuenda, A.; Dinkova-Kostovaa, A. Heat shock factor 1 is a substrate for p38 mitogen-activated protein kinases (2016), Mol. Cell. Biol., 36, 2403-2417 .
[Qin 2018] Qin, W.; Li, S.; Miao, Y.; Shi, Q.; Wang, Y.; Li, J.; Chen, Z.; Wang, J.; Ling, C. Triptolide induces mitochondrial apoptosis through modulating dual specificity phosphatase 1/mitogen-activated protein kinases cascade in osteosarcoma cells (2018), Neoplasma, 65, 21-33 .
[Chen 2018] Chen, L.; Yang, D.; Zhang, Y.; Wu, L.; Zhang, Y.; Ye, L.; Pan, C.; He, Y.; Huang, L.; Ruan, Y.L.; Lu, G. Evidence for a specific and critical role of mitogen-activated protein kinase 20 in uni-to-binucleate transition of microgametogenesis in tomato (2018), New Phytol., 219, 176-194 .
[Ding 2018] Ding, H.; He, J.; Wu, Y.; Wu, X.; Ge, C.; Wang, Y.; Zhong, S.; Peiter, E.; Liang, J.; Xu, W. The tomato mitogen-activated protein kinase SlMPK1 is as a negative regulator of the high-temperature stress response (2018), Plant Physiol., 177, 633-651 .